Calcifediol
Xenopus laevis, Comparative Toxicogenomics Database, MeSH D002112

Calcifediol results in increased activity of protein:
- VDR (PMID 17997857)

Calcifediol results in increased activity of protein mutant form:
- VDR (PMID 21291553)
